D-alanine--poly(phosphoribitol) ligase subunit 2
KEGG ortholog K14188
Symbol: dltC
EC: 6.1.1.13

[Reactions catalysed]
  ATP + D-Alanine + Poly(ribitol phosphate) <=> AMP + Diphosphate + O-D-Alanyl-poly(ribitol phosphate) (R02718)
  ATP + D-Alanine + G13185 <=> AMP + Diphosphate + G13186 (R12812)
  ATP + D-Alanine + alpha-Glycosylated WTA <=> AMP + Diphosphate + G13180 (R12863)
  ATP + D-Alanine + beta-Glycosylated WTA <=> AMP + Diphosphate + G13171 (R12867)
  ATP + D-Alanine + alpha-O-GlcNAcylated WTA <=> AMP + Diphosphate + G13175 (R12871)
  ATP + D-Alanine + beta-O-GlcNAcylated WTA <=> AMP + Diphosphate + G13177 (R12873)
  ATP + D-Alanine + G13178 <=> AMP + Diphosphate + G13179 (R12875)
  ATP + D-Alanine + G13192 <=> AMP + Diphosphate + G13193 (R12904)

[Pathways]
  D-Amino acid metabolism (map00470)
  Teichoic acid biosynthesis (map00552)
  Metabolic pathways (map01100)
  Cationic antimicrobial peptide (CAMP) resistance (map01503)
  Two-component system (map02020)
  Staphylococcus aureus infection (map05150)

[Modules]
  Cationic antimicrobial peptide (CAMP) resistance, dltABCD operon (M00725)

[Functional classification]
  KEGG Orthology (KO) > Brite Hierarchies > Protein families: signaling and cellular processes > Antimicrobial resistance genes
  Enzymes > 6. Ligases > 6.1  Forming carbon-oxygen bonds > 6.1.1  Ligases forming aminoacyl-tRNA and related compounds > 6.1.1.13  D-alanine---poly(phosphoribitol) ligase
  Antimicrobial resistance genes > Gene sets > CAMP resistance modules > Cationic antimicrobial peptide (CAMP) resistance, dltABCD operon

[Genes in model organisms]
  Bacillus subtilis subsp. subtilis 168: dltC

[Cross-references]
  COG: COG0236
  GO: 0047473
  TC: 2.A.50.2.1

[References]
  Perego M et al. Incorporation of D-alanine into lipoteichoic acid and wall teichoic acid in Bacillus subtilis. Identification of genes and regulation. J Biol Chem 270:15598-606 (1995) PMID:7797557
  Li M et al. Gram-positive three-component antimicrobial peptide-sensing system. Proc Natl Acad Sci U S A 104:9469-74 (2007) doi:10.1073/pnas.0702159104
  Zimmermann S et al. High-resolution structures of the D-alanyl carrier protein (Dcp) DltC from Bacillus subtilis reveal equivalent conformations of apo- and holo-forms. FEBS Lett 589:2283-9 (2015) doi:10.1016/j.febslet.2015.07.008
